generic acyl alcohol for wax esters (cpd16600) in ModelSEED biochemistry

Formed in:
- 0.052 Hexadecanol + 0.475 cis-hexadec-7-enol + 0.473 cis-octadec-9-enol <=> generic acyl alcohol for wax esters (rxn12350)
- H2O + generic wax esters <=> generic acyl alcohol for wax esters + generic fatty acid chain coming from wax ester degradation (rxn12357)
Consumed in:
- generic acyl-coa for wax esters + generic acyl alcohol for wax esters <=> CoA + generic wax esters (rxn12359)